References for The Endophilin (Endophilin) Family (TC 8.A.34)

Chen, Y., L. Deng, Y. Maeno-Hikichi, M. Lai, S. Chang, G. Chen, and J.F. Zhang. (2003). Formation of an endophilin-Ca2+ channel complex is critical for clathrin-mediated synaptic vesicle endocytosis. Cell. 115: 37-48.
Friesen, H., K. Colwill, K. Robertson, O. Schub, and B. Andrews. (2005). Interaction of the Saccharomyces cerevisiae cortical actin patch protein Rvs167p with proteins involved in ER to Golgi vesicle trafficking. Genetics 170: 555-568.
Guile, M.D., A. Jain, K.A. Anderson, and C.F. Clarke. (2023). New Insights on the Uptake and Trafficking of Coenzyme Q. Antioxidants (Basel) 12:.
Kirsch, K.H., M.M. Georgescu, S. Ishimaru, and H. Hanafusa. (1999). CMS: an adapter molecule involved in cytoskeletal rearrangements. Proc. Natl. Acad. Sci. USA 96: 6211-6216.
Muller, E.M., N.A. Mackin, S.E. Erdman, and K.W. Cunningham. (2003). Fig1p facilitates Ca2+ influx and cell fusion during mating of Saccharomyces cerevisiae. J. Biol. Chem. 278: 38461-38469.
Mulukala, S.K.N., S.S. Irukuvajjula, K. Kumar, K. Garai, P. Venkatesu, R. Vadrevu, and A.K. Pasupulati. (2020). Structural features and oligomeric nature of human podocin domain. Biochem Biophys Rep 23: 100774.
Ren, G., P. Vajjhala, J.S. Lee, B. Winsor, and A.L. Munn. (2006). The BAR domain proteins: molding membranes in fission, fusion, and phagy. Microbiol. Mol. Biol. Rev. 70: 37-120.
Suthar, S.K., M.M. Alam, J. Lee, J. Monga, A. Joseph, and S.Y. Lee. (2021). Bioinformatic Analyses of Canonical Pathways of TSPOAP1 and its Roles in Human Diseases. Front Mol Biosci 8: 667947.
Suzuki, H., J. Kawai, C. Taga, T. Yaoi, A. Hara, K. Hirose, Y. Hayashizaki, and S. Watanabe. (1996). Stac, a novel neuron-specific protein with cysteine-rich and SH3 domains. Biochem. Biophys. Res. Commun. 229: 902-909.
Takahashi, Y., N. Tsotakos, Y. Liu, M.M. Young, J. Serfass, Z. Tang, T. Abraham, and H.G. Wang. (2016). The Bif-1-Dynamin 2 membrane fission machinery regulates Atg9-containing vesicle generation at the Rab11-positive reservoirs. Oncotarget 7: 20855-20868.
Wong King Yuen, S.M., M. Campiglio, C.C. Tung, B.E. Flucher, and F. Van Petegem. (2017). Structural insights into binding of STAC proteins to voltage-gated calcium channels. Proc. Natl. Acad. Sci. USA 114: E9520-E9528.
Xie, M.X., R.C. Lai, Y.B. Xiao, X. Zhang, X.Y. Cao, X.Y. Tian, A.N. Chen, Z.Y. Chen, Y. Cao, X. Li, and X.L. Zhang. (2024). Endophilin A2 controls touch and mechanical allodynia via kinesin-mediated Piezo2 trafficking. Mil Med Res 11: 17.